Organism: Homo sapiens

Regulation collected from pathway and interaction resources:
- Binding partners, no direction known: PRKCSH [HINT, HPRD, IntAct; PMID 37289586, 8910335, 10764837, 10929008]; PRRC2A [HPRD, SPIKE; PMID 14667819, 16713569]; PTPRC [BioGRID, HINT, HPRD; PMID 10921916, 11564800, 9148925]

Intercellular roles and location: intracellular

Target: GANAB
Identifier: Q14697
Protein name: Neutral alpha-glucosidase AB